Curated chemical-gene interactions, Comparative Toxicogenomics Database (part 1 of 5)
Organism: Homo sapiens

The compound affects the expression of mRNA:
- AAGAB, ABCA2, ABCA3, ABCG4, ABHD2, ABHD8, ABLIM1, ABLIM2, ABT1, ACADM, ACBD4, ACBD5, ACHE, ACSS3, ACTB, ACTL6A, ACTN2, ACVR1, ACYP1, ADAM9, ADAMTS1, ADAMTS2, ADAMTS3, ADAMTS5, ADAP1, ADCK2, ADCY2, ADCY8, ADCY9, ADCYAP1, ADGRB1, ADGRB2, ADGRL1, ADIPOR1, ADORA2B, ADRA2A, ADSL, AGAP1, AGAP2, AGO1, AJUBA, AK5, AKAP10, AKAP6, ALDH16A1, ALDH5A1, ALDOA, AMFR, ANK1, ANKDD1A, ANKFN1, ANKRA2, ANKRD12, ANKRD13A, ANKRD13C, ANKRD46, ANXA5, AP2B1, AP3M1, AP4E1, APBA1, APEX1, APLP2, APOL4, APP, AQP1, AQP4, AQR, ARHGAP20, ARHGAP29, ARHGAP42, ARHGDIG, ARHGEF3, ARHGEF4, ARL8A, ARPC1A, ARRDC2, ASAH1, ASCC2, ATAD2B, ATAD5, ATL1, ATP10B, ATP11C, ATP13A2, ATP1A1, ATP1A3, ATP1B1, ATP1B2, ATP2B3, ATP2C1, ATP5MC2, ATP5PO, ATP6AP2, ATP6V0A1, ATP6V0A2, ATP6V1G2, ATP7B, ATP9A, ATXN1, AVEN, B2M, B3GNT5, B3GNT9, BAALC, BAIAP3, BATF3, BAZ1A, BBOX1, BCAM, BCAN, BCL3, BEAN1, BEND3, BEND6, BEX5, BHLHE40, BLVRB, BMAL1, BMP7, BORA, BRMS1, BRPF3, BTBD1, BTBD8, BTN3A1, BTN3A3, C11orf58, C11orf87, C11orf96, C14orf119, C1orf115, C1QL1, C1QTNF6, C1R, C1S, C20orf203, C2CD2L, C2orf80, C4A, C4B, C4orf46, CA2, CA8, CA9, CABP1, CACNA1C, CACNA1E, CACNB4, CACNG2 (PMID 28903495)
- CACNG8, CADM2, CADM3, CALB2, CALM1, CALN1, CALY, CAMK2B, CAMK2D, CAMK2N1, CAMK2N2, CAPZA1, CARM1, CARS2, CASKIN1, CASZ1, CAV2, CBLB, CBX2, CCDC77, CCDC85A, CCDC97, CCKBR, CCNB1, CCNJ, CCNJL, CCPG1, CCT3, CCT6A, CD109, CD55, CD59, CD81, CD83, CD9, CDC27, CDC42, CDC42EP1, CDCA2, CDCA4, CDCA7, CDCA8, CDH11, CDH18, CDH3, CDH8, CDK4, CDK5R2, CDK5RAP2, CDKL2, CDKN1A, CDKN2D, CDS1, CEBPD, CEND1, CENPI, CENPU, CENPV, CENPW, CEP126, CERT1, CFAP126, CFAP45, CFB, CFI, CGREF1, CHCHD6, CHD1, CHD4, CHD5, CHD7, CHDH, CHEK1, CHGA, CHMP3, CHMP4A, CHPT1, CHST3, CHST6, CHST8, CIAPIN1, CIP2A, CKAP2L, CLASP2, CLCN4, CLEC2L, CLIP4, CLN8, CLSTN1, CLSTN2, CLSTN3, CLU, CLUL1, CMIP, CMPK2, CMTM4, CNIH3, CNOT1, CNOT3, CNRIP1, CNST, CNTN1, CNTN2, CNTRL, COL25A1, COL26A1, COLGALT2, COPRS, COX6B2, CP, CPE, CPLANE2, CPLX4, CPNE5, CPNE7, CPQ, CPSF1, CPSF2, CPSF4, CPT2, CPXM1, CRACR2B, CREG2, CRYAB, CSGALNACT1, CSPG5, CSRNP3, CTR9, CTSD, CTSH, CTSL, CX3CL1, CYGB, CYP1A1, CYP26C1, CYP46A1, CYP4X1, CYREN, DACT3, DAGLA, DAZAP1, DBF4, DBN1, DBNDD2, DBNL, DBP, DCAF13, DCAF15, DCC, DCLK1 (PMID 28903495)
- DDAH1, DDX1, DDX11, DDX17, DDX52, DENND6A, DEPDC1B, DEPTOR, DHRS13, DHX33, DHX35, DHX40, DHX9, DIPK1A, DKC1, DKK3, DLG2, DLGAP1, DLGAP3, DLL3, DMD, DNAJB2, DNAJC12, DNAJC5, DNAJC6, DNAJC7, DNASE2, DNMT3B, DNTTIP1, DOC2B, DOCK9, DOK6, DPP6, DPP7, DPPA4, DTL, DTNA, DUSP9, DYNC1I1, DYNLL1, E2F2, E2F4, E2F7, EBF2, EDIL3, EEF1A1, EEPD1, EFEMP2, EFR3B, EGFLAM, EHD2, EHD3, EHMT1, EID2B, EIF2B4, EIF3B, EIF3E, EIF3G, EIF3L, EIF4A1, EIF4EBP2, ELAC1, ELAPOR2, ELFN2, ELMOD2, ELN, ELOVL2, ELP6, EML2, EML6, EN2, ENDOD1, ENHO, ENSA, ENY2, EPB41, EPB41L1, EPB41L4B, EPCAM, EPHB2, EPHX1, EPS8L1, EPS8L2, ERCC3, ERI1, ERI2, ERO1A, ESD, ESPL1, ESPN, ESYT1, ETNK2, ETS2, EVA1B, EXO1, EXOC6, EXOC6B, EZH2, FABP5, FAM114A2, RTL8B, FAM131C, FAM133A, FAM168A, FAM169A, FAM171B, FAM174A, FAM3C, FAM43A, FAM43B, FAM8A1, TSLIG3C, FANCA, FANCD2, FANCI, FANCM, FAXDC2, FBLN5, FBXL15, FBXL2, FBXO25, FBXO27, FBXO41, FEM1B, FGD6, FGF12, FGF14, FGF7, FGFR3, FIGNL2, FNBP1, FNDC10, FNDC4, FOS, FOSL2, FOXK1, FOXM1, FOXO3, FRRS1L, FRYL, FTH1, FTSJ3, FUBP1, FUT9, FXYD1, FXYD5, FXYD6, GABBR1, GABBR2, GABRA1 (PMID 28903495)
- GABRA2, GABRB1, GABRG2, GABRG3, GABRQ, GAD1, GALNT11, GALNT13, GALNT15, GALNT17, GAREM1, GARIN5A, GAS2L3, GASK1B, GCHFR, GDF1, GFAP, GFPT1, GJC1, GLIPR2, GLIS3, GLRB, GLRX3, GLS, GLTPD2, GLUD1, GM2A, GMNN, GNAI1, GNAL, GNAO1, GNAQ, GNAS, GNG12, GNG4, GNPAT, GNPTG, GOLGA7B, GPAA1, GPC1, GPC6, GPD2, GPI, GPM6A, GPM6B, GPN1, GPNMB, GPR137B, GPR155, GPR162, GPR26, GPR88, GPRIN3, GRAMD1B, GRID1, GRID2, GRIK4, GRIN1, GRIP2, GSE1, GSN, GTF2A2, GTF3C2, GTF3C6, GUCA1B, GUCY1A2, GUK1, HAPLN2, HAS1, HAUS8, HBEGF, HCN2, HDAC1, HDAC2, HDGF, HDHD3, HEATR3, HEPACAM, HES1, HFM1, HIPK3, HIVEP2, HLA-DRB1, HMGA2, HMGN2, HMMR, HNRNPA0, HNRNPA1, HNRNPA2B1, HNRNPA3, HNRNPH1, HNRNPM, HNRNPR, HOMEZ, HP1BP3, HPCA, HPCAL1, HPCAL4, HRH1, HS3ST2, HS6ST2, HSD11B1L, HSD17B10, HTR5A, HYCC1, ICAM5, ICE2, ICMT, ICOSLG, IDH3A, IDS, IDUA, IFI27L1, IFIT2, IGDCC3, IGF2BP1, IGF2BP3, IGFBPL1, IGSF11, IGSF22, IGSF9, IGSF9B, IL13RA2, IL16, IL1RAP, IL34, ILF3, INHA, INPP5A, INPP5F, INSM1, INSYN1, INTS14, INTS8, INTS9, IQSEC2, IQSEC3, IRAK1BP1, IRAK2, IRGQ, IRX2, ITFG1, ITGA3, ITGAV, ITGB4, ITM2C, ITPK1, ITPKB, ITPRID2, JADE2 (PMID 28903495)
- JADE3, JAKMIP3, JAM3, JAZF1, JPT2, JUN, KAZALD1, KCMF1, KCNA6, KCNC2, KCNC4, KCNE4, KCNIP2, KCNIP4, KCNJ4, KCNJ9, KCNS2, KCTD10, KCTD16, KCTD2, KCTD8, KDM1A, KIAA0319, KIAA0586, KIAA1586, KIF11, KIF15, KIF18A, KIF20B, KIF3C, KIFC1, KIFC2, KITLG, KLF9, KLHDC10, KLHL13, KLHL32, KLHL5, KMT5A, KNL1, KNTC1, KPNA2, KPNB1, LAMP2, LAP3, LARP6, LAS1L, LGALS1, LGI1, LIN7B, LIN9, LIX1, LMBRD1, LMNB1, LMNB2, LMX1B, LNX1, LONRF2, LOX, LPAR1, LPAR2, LPCAT2, LRIG1, LRIG3, LRP11, LRP2BP, LRRC23, LRRC3B, LRRC75A, LRRN1, LRRTM2, LSAMP, LSM11, LTBP3, LTV1, LY6H, LYPD3, LYSMD2, LZTS3, MAB21L2, MACF1, MACROH2A1, MAFF, MAGEE1, MALT1, MAML1, MAN1A1, MAN2A2, MANBA, MAP1LC3A, MAP1LC3B, MAP3K10, MAP7, MAP9, MAPK9, MAPRE2, MARCHF9, MAST4, MAT2B, MATK, MATN2, MBLAC2, MBNL3, MC4R, MCM3, MCM7, MCM8, MCRIP2, MCRS1, MDFI, MDGA2, MED1, MED17, MED27, MEF2C, MEGF9, MESP1, METTL3, MEX3A, MFGE8, MGAT3, MGAT4A, MGAT4B, MICAL1, MICAL3, MICOS10-NBL1, MIDEAS, MIS18A, MKI67, MLH1, MMP17, MMP24, MND1, MOAP1, MPC2, MPDU1, MPHOSPH9, MPPE1, MPV17L2, MROH1, MRPL15, MRPL23, MRPL45, MRPL47, MRPL51, MRPL9, MRPS10, MSANTD2, MSI1, MSRB1 (PMID 28903495)
- MTA2, MTFR1, MTNAP1, MTOR, MTRNR2L10, MTRNR2L2, MTRNR2L8, MTTP, MYD88, MYL6, MYO16, MYT1, MZT1, N4BP3, NABP2, NACA, NADK2, NALF1, NAMPT, NANOS1, NAP1L5, NAPB, NBL1, NCAM2, NCAPD3, NCAPG, NCAPH, NCBP1, NCBP3, NCDN, NCLN, NCOA5, NCOA7, NCS1, NDRG4, NDUFB3, NEBL, NECAP1, NEFH, NEIL2, NEIL3, NEK6, NES, NEUROD2, NEUROD4, NEUROG1, NEXMIF, NFIA, NFIX, NGB, NGEF, NGRN, NHERF2, NHLH1, NIN, NINJ1, NINL, NIPAL3, NKIRAS1, NLGN1, NLGN3, NMNAT3, NOG, NOL3, NOMO1, NONO, NOP53, NOSIP, NPB, NPLOC4, NPPC, NPTX1, NPTXR, NPY2R, NQO1, NR1D1, NRG3, NRIP3, NRXN2, NRXN3, NSD1, NSMCE4A, NSUN2, NT5C, NUBP1, NUDCD3, NUP205, NUP98, NVL, NXF1, NXN, NXPH4, NYAP2, OAT, ODF2, OGDHL, OGFRL1, OLFM3, OPCML, ORAI3, OSBPL1A, OSMR, OSTM1, OTUD7A, P2RX5, P2RX6, P2RY1, P4HA2, P4HTM, PABPC1, PACS1, PADI2, PAICS, PAIP2B, PAK6, PALM2AKAP2, PANX2, PARP1, PARP11, PAX2, PAXBP1, PCDHA4, PCDHA6, PCDHAC2, PCDHGC3, PCP4L1, PCSK1N, PDCD2, PDCL3, PDE4A, PDE4DIP, PDHX, PDLIM5, PDLIM7, PDS5A, PDXK, PDXP, PDZD8, PEA15, PEG3, PELI3, PELO, PEX5, PEX6, PFKFB2, PGAP4, PGD, PGM1, PGM2L1, PHB1 (PMID 28903495)
- PHB2, PHC2, PHF1, PHF21B, PHF23, PHF24, PHKB, PHLDA3, PHYHIP, PIF1, PIGZ, PIK3CB, PIK3R1, PIMREG, PINK1, PIP4P2, PITHD1, PITPNC1, PITPNM2, PITPNM3, PKIA, PLA2G12A, PLA2G15, PLA2G4C, PLAAT3, PLAGL2, PLCB1, PLCD3, PLD5, PLD6, PLEC, PLEKHB1, PLPPR4, PLSCR4, PLXDC2, PMP2, PNCK, PNMA3, PNMA5, PNMA6A, PNMA8A, PNMA8B, PNOC, PNPO, PODXL, PODXL2, POLD1, POLQ, POU3F1, POU3F2, POU4F2, POU6F1, PLPP1, PPFIA2, PPFIA4, PPM1H, PPM1J, PPM1K, PPP1CA, PPP1R10, PPP1R16B, PPP1R3C, PPP2CB, PPP2R2B, PPP2R2C, PPP2R5A, PPP4C, PPP4R1, PPWD1, PRDM11, PRDX1, PRDX2, PRICKLE2, PRKAB2, PRKACB, PRKAG2, PRKAR1B, PRKCB, PRKCE, PRKG2, PRNP, PROSER1, PRR11, PRRG1, PRRT1, PRUNE2, PSD, PSMB7, PSMC2, PSMC3, PSMD2, PSMD4, PSMD5, PSME4, PTBP1, PTCHD1, PTEN, PTGDS, PTPRF, PTPRG, PTPRM, PTPRN, PTPRR, PTPRZ1, PVR, QARS1, QPCT, QTRT2, R3HDM2, RAB11FIP2, RAB11FIP4, RAB11FIP5, RAB12, RAB15, RAB26, RAB27B, RAB30, RAB3B, RAB3C, RAB3IL1, RAB6A, RAB6B, RAB7A, RAB29, RAB8A, RABGAP1L, RABL6, RAC3, RACK1, RAD54L, RAI14, RAMP2, RAN, RAP1GAP, RAPGEF1, RAPGEF6, RARS1, RASGEF1A, RASGEF1C, RASGRP2, RASSF4, RASSF7, RAVER1, RB1, RBBP8, RBFOX3, RBM12, RBM3, RBMX, RCAN1 (PMID 28903495)
- RCC1, RCC2, REEP5, RETREG1, RETREG2, REV3L, RFC3, RFK, RFLNA, RFLNB, RFPL1, RFPL2, RFTN1, RFWD3, RGS6, RGS7, RHBDL1, RHOC, RHOT2, RHPN2, RIMBP2, RIMS1, RIPK2, RNASEH2A, RNASEH2C, RND3, RNF157, RNF187, RNF19B, RNF208, RNF6, RPA1, RPH3A, RPL10, RPL10A, RPL13A, RPL18, RPL19, RPL23, RPL23A, RPL24, RPL26, RPL29, RPL3, RPL34, RPL35A, RPL36A, RPL37, RPL4, RPL5, RPL6, RPL7, RPL7A, RPS11, RPS14, RPS15A, RPS16, RPS27, RPS3, RPS4X, RPS6, RPS7, RPS8, RPS9, RRM2B, RRP36, RSPH9, RTN3, RTRAF, RTTN, S100A16, S1PR1, SAAL1, SACS, SALL4, SAMD1, SAMD12, SAMD8, SANBR, SARAF, SARNP, SAT1, SATB1, SCAMP5, SCARB1, SCG2, SCN2A, SCN3B, SCOC, SDC3, SELENOT, SEMA3B, SEMA4G, SEMA6B, SEMA6D, SEPHS1, SEPTIN7, SELENOW, SERBP1, SERINC3, SERINC5, SERPINA3, SERPINB6, SERPINE2, SERPINI1, SEZ6L2, SFMBT2, SFPQ, SFT2D3, SH3BGR, SH3GL2, SH3GL3, SH3PXD2A, SHANK2, SHFL, SHISA4, SHISA6, SHISAL1, SHKBP1, SHTN1, SIAH2, SIK1, SINHCAF, SIPA1L3, SIVA1, SIX2, SKA3, SKIC3, SKIDA1, SLC12A4, SLC12A5, SLC17A7, SLC17A8, SLC1A6, SLC22A17, SLC23A2, SLC24A3, SLC25A23, SLC25A27, SLC25A4, SLC26A11, SLC27A1, SLC2A13, SLC30A3, SLC30A4, SLC30A6, SLC32A1, SLC35A4, SLC35E4, SLC35F1 (PMID 28903495)
- SLC35G2, SLC38A12, SLC41A1, SLC41A2, SLC45A3, SLC47A2, SLC48A1, SLC6A1, SLC6A11, SLC6A17, SLC6A7, SLC7A14, SLC7A4, SLC8A3, SLC9A5, SLC9A6, SLC9A7, SLIRP, SLIT1, SLITRK2, SLITRK4, SLN, SMARCA2, SMARCA5, SMARCAL1, SMARCB1, SMARCC1, SMARCD1, SMARCD3, SMARCE1, SMC1A, SMC4, SMIM12, SMIM13, SMOX, SMPD1, SMTNL2, SNAP91, SNCB, SNF8, SNHG28, SNHG32, SNRK, SNRPB, SNRPC, SNRPF, SNRPG, SNRPN, SNTA1, SNX10, SNX17, SORBS1, SORBS2, SORCS1, SORCS2, SOS2, SOWAHC, SOX6, SPARCL1, SPG11, SPINDOC, SPINT2, SPMIP5, SPP1, SPRED1, SPRN, SPRYD7, SPTB, SPTBN1, SPTBN4, SQSTM1, SRCIN1, SRD5A1, SRF, SRGAP2, SRPK1, SRPK2, SRPX2, SRRT, SRSF3, SRSF9, SS18, SSNA1, SSRP1, ST3GAL4, ST3GAL5, STARD10, STIM1, STIM2, STK16, STK38, STOML1, STPG1, STX1B, STXBP1, SUGP1, SULT4A1, SUSD4, SUV39H2, SV2B, SYBU, SYN1, SYNGR1, SYNGR3, SYNJ1, SYNM, SYNPR, SYP, SYPL1, SYT12, SYT17, SYT4, SYT7, TACC1, TACC3, TAF4, TAGLN2, TAGLN3, TAP2, TAPBP, TBC1D12, TBC1D9, TBKBP1, FYRD1, TC2N, TDG, TDP1, TEAD2, TEDC2, TEX261, TEX264, TFAP2B, TFDP2, TFPI, TGFB2, TGFBR1, NELFCD, THBS2, THBS3, THOC5, THOC6, THOP1, THRA, TIAM2, TIMP2, TIMP4, TIPARP, TJAP1, TLE2, TLX3 (PMID 28903495)
- TM2D3, TMED3, TMEM121, TMEM130, TMEM131L, TMEM134, TMEM151A, TMEM196, TMEM229B, TMEM230, TMEM237, TMEM266, CDC50A, TMEM35A, TMEM38A, TMEM42, TMEM59L, TMEM69, TMEM9, TMEM9B, TMF1, TMOD2, TMPO, TMT1A, TNC, TNFRSF21, TNFSF9, TNK2, TNNI3, TNPO2, TOMM7, TOP1, TOP2B, TOX3, TP53BP2, TP53I3, TPD52L1, TPM3, TPP1, TPP2, TPPP, TPRG1L, TRAF4, TRAPPC12, TRH, TRIM16, TRIM23, TRIM24, TRIM28, TRIM47, TSC22D1, TSPAN2, TSPAN7, TSPO, TTC9, TTC9B, TUB, TUBB2A, TUBG2, TXLNA, U2AF1, UBASH3B, UBE2E3, UBE2H, UBL3, UBTD1, UBTD2, UCP2, UHRF1, UNC13B, UNC5A, UNC80, URGCP, USP16, USP2, VAMP2, VANGL2, VASN, VAT1L, VCAM1, VEGFA, VGF, VGLL3, VOPP1, VPS33A, VSNL1, VSTM2B, VSTM2L, VXN, WAPL, WASF3, WASHC5, WBP1L, WDHD1, WDR11, WDR45B, WDR62, WFDC2, WFS1, WHAMM, WHRN, WNT10B, WNT4, WSB2, XYLT2, YAE1, YPEL3, YTHDF2, YWHAG, ZBED4, ZBTB39, ZBTB4, ZBTB40, ZBTB7C, TSLIG1, ZC3H4, ZC3H6, ZCCHC12, ZCCHC24, ZCCHC3, ZDBF2, ZDHHC14, ZDHHC2, ZFYVE27, ZGRF1, ZIC2, ZIK1, ZMPSTE24, ZNF100, ZNF107, ZNF117, ZNF189, ZNF219, ZNF22-AS1, ZNF254, ZNF263, ZNF268, ZNF365, ZNF385C, ZNF423, ZNF440, ZNF48, ZNF621, ZNF629, ZNF638, ZNF660, ZNF704, ZNF76, ZNF763, ZNF843 (PMID 28903495)
- ZNF85, ZNF853, ZSCAN16 (PMID 28903495)
- ASPH, ASPHD1, ASPHD2, BCAP31, CALML4, CEBPB, CHEK2, CLEC4A, DHODH, DNAJC3, DNAJC30, EFNA4, HK2, HNRNPH2, LILRB4, LRRFIP1, MYLIP, NPIPA1, PGA3, PGA4, PSTPIP1, PTH1R, RCBTB2, RELA, RTN4IP1, RTN4R, RTN4RL1, RTN4RL2, SCGB1D2, SPHK2, SURF6, TMBIM6, TMEM70, TOP3A, XRCC4, ZNF106 (PMID 22313790)

The compound results in decreased expression of mRNA:
- ABCF1, ABHD12, ABL2, ACACB, ACADL, ACD, ACRV1, ACSBG1, ACSS1, ADD1, ADH1B, ADORA1, AFTPH, AGBL4, AIFM1, AKT2, ALAD, ALDH1B1, ALDH3A2, ALDH9A1, ALG8, AMN, ANAPC2, ANAPC5, ANKHD1, ANKRD13C-DT, ANKRD16, ANOS1, ANP32CP, ANXA2, ANXA2P2, ANXA4, AP2M1, APLP2, APOL4, ARAF, ARF3, ARHGAP30, ARHGDIA, ARK2N, ARRDC1, ARTN, ASB2, ASPSCR1, ATP5F1B, ATP6AP2, ATP8B1, BAG6, BAIAP2L1, BCRP3, BLM, BOP1, BRI3BP, BTBD9, BTRC, C11orf24, C1orf162, C5orf63, CA12, CACNA2D1, CALCOCO2, CAMSAP1, CAP1, CASK, CBLN3, CCDC61, CD2BP2, CD37, CD74, CD82, CD9, CDC20B, CDC37, CDC42, CDCA7L, CEACAM5, CENPB, CEP152, CEP68, CES2, CFAP47, CFL1, CHD7, CIART, CIDEB, CIMAP1C, CLDN20, CLINT1, CLN8, CLOCK, CLTA, CNDP2, COG2, COL4A2, COLEC12, COPA, COQ8B, COX10, CRTC2, CSNK2A2, CSNK2B, CSPP1, CSTPP1, CTNNBL1, CTNS, CTSH, CUEDC1, CXCR5, CYB561A3, CYP2C9, CYSLTR2, DCDC2, DCP1B, DCTN2, DDX24, DDX25, DDX42, DDX54, DET1, DHPS, DHX8, DIDO1, DNAJA3, DNAL1, DNALI1, DNPEP, DOCK2, DRC9, DTX4, DXO, ECHS1, EEF2K, EFNA3, EGFL7, EGR4, EHD4, EIF2B1, EIF2B4, EIF3B, EIF4A1, EIF4A3, EIF4E2, ELP3, EMC10, EML2, EML3, ENTREP3, ERBB2, ERCC2, ESS2 (PMID 19921347)
- EVPL, EWSR1, EXD2, EZR, FAF1, FAM181B, FAM184B, FARSB, FBXO2, FCER2, FCHSD1, FCRL5, FDFT1, FH, FKBP4, FNDC1, FNDC7, FOXP3, FOXRED1, FOXRED2, FRZB, FTO, GABRR2, GAL, GALNT10, GALNT6, GALR3, GALT, GAMT, GAR1, GARNL3, GATAD2B, GATD1, GEM, GET3, GET4, GPC1, GPKOW, GPR173, GPS1, GRHPR, GRK6, GSDME, GSTT1, GTF2F1, GTF3C2, GUSBP1, HADHA, HADHB, HCLS1, HDAC10, HDAC3, HEBP1, HEMK1, HLA-DMA, HLA-DMB, HLA-DOA, HLA-DRB1, HLA-DRB6, HMCES, HMGCL, HOMER3, HOXD9, HRK, HSD17B4, HYI, ICA1L, IDH3B, IFT80, IGHD, IGHG1, IL1RAPL2, INO80, INTS9, ITGB3, JMJD1C, KARS1, KAT7, KCNH8, KCNIP3, KCNK5, KHSRP, KIZ, KLK13, KLKB1, KPNA6, KRTAP4-3, LAIR1, LARP4B, LAS1L, LAT2, LAYN, LMAN1L, LPAR1, LPXN, LRRC41, LRSAM1, LSM14A, LZTS2, MAFG, MAP1A, MAP3K20, MAP4K1, MAP6D1, MAP7D3, MCCC2, MCF2L, MCM2, MCM3, MCM4, MCOLN3, MDM4, MED13, METTL16, MICAL2, MICAL3, MOGS, MPEG1, MRM2, MSL1, MTDH, MTHFD1, MTHFSD, MTMR14, MYO1E, MYT1, NADSYN1, NAT10, NBAS, NCOA7, NDUFS2, NDUFV3, NELFE, NFKBIB, NFRKB, NKIRAS2, NLRP14, NOP2, NOVA1, NR0B1, NSD3, NUCB1, OCRL, OGFOD1, OR2L1P, ORAI2, P3H2, PABPN1, PADI4, PAGR1 (PMID 19921347)
- PAPSS1, PARP2, PARS2, PAX8, PCDHB11, PCIF1, PDE4DIP, PDK1, PDLIM7, PEF1, PER3, PFKM, PFN4, PGAM1, PGLYRP3, PHF20, PHLPP2, PLEKHB1, PLPBP, PLXNB2, PLXND1, POGK, POU3F1, POU6F1, PPFIA1, PPFIBP2, PPM1G, PPP1R11, PPP2R1A, PPP6R1, PRDX2, PREP, PRPF19, PRPF40A, PRSS53, PRSS55, PRUNE1, PSEN1, PSMB2, PSMC4, PSMD1, PSMD2, PTK2B, PVT1, RAB7A, RABGAP1, RALY, RANGAP1, RAP1GDS1, RASL11A, RBM42, RBMS1, RCC1L, RDH13, RECQL4, RIC8A, RMDN3, RNF113A, RNF135, RNF220, RNF7, RNH1, RPH3AL, RPL3L, RPN2, RRM1, RRN3P1, RTCB, RUFY1, RUVBL2, SAMM50, SAP18, SCAF4, SCAMP2, SDC4, SDF4, SDR42E1, SEC14L4, SECISBP2, SEMA6A, SEPTIN9, SERPINA10, SERPINF2, SET, SF3B3, SGCB, SH3BP2, SH3KBP1, SH3PXD2B, SHISAL2A, SHROOM1, SIGLEC7, SLAIN2, SLC26A6, SLC27A1, SLC35A2, SLC38A10, SLC48A1, SLC6A2, SMARCC2, SMC1B, SMU1, SNCA, SND1, SNF8, SNRPB, SNU13, SOBP, SOX10, SPG7, SPRED2, SRRT, STAT6, STN1, STON2, SUGCT, SUGP1, SYNE1, TACC1, TAF1B, TAS2R41, TASOR2, TBXA2R, TCF15, TCTN1, TDP1, TDRD12, TERF2, TEX36, TGFBI, TIMM10B, TINF2, TM4SF5, TMED6, TMEM151B, TNFSF13, TNPO3, TNR, TNS3, TOR4A, TP53, TP53I11, TPP1, TRAF3IP2, TRIB3, TRIM26, TRIO, TSPAN18, TSR2, TTC28-AS1 (PMID 19921347)
- TTC7A, TTLL12, TXNL4A, UBAP2, UBE2L3, UNKL, UQCRC1, URB1-DT, USP31, USP39, USP40, UTP25, VPS11, VPS35, VPS45, WDR37, WDR38, WDR4, WFDC1, WNK2, XDH, XPNPEP3, XPO5, XRCC1, XRCC6, YIPF6, YWHAB, ZBTB46, ZNF214, ZNF264, ZNF275, ZNF331, ZNF350, ZNF609, ZNF618, ZNF687, ZNF710, ZNF777, ZNF793 (PMID 19921347)
- ANKRD6, B9D1, CEROX1, CTDSP1, DPH5-DT, FAM120C, FBXL4, H3-3A-DT, HS3ST3B1, KCNJ8, KIF27, LGR4, MIR25, MIR503HG, NOX4, PTCH1, RNU2-63P, RNVU1-28, SNORA59A, SPIRE1, STPG2, TAPT1-AS1, TCF4, ZNF175 (PMID 37386098)
- CXCR4, DLK1, FOXA2, GATA6, HAND1, MIXL1, SOX17, TBXT (PMID 37467947)
- ACSM1, EIF5, OR7E156P, PCDHB8, PTPN23, SARS1 (PMID 33194959)
- MIR10A, MIR146A, MIR190B, MIR431 (PMID 26252056)
- ADAM9, LRPAP1, RTN4 (PMID 22313790)
- DNMT1, DNMT3A, MECP2 (PMID 22272629)
- ARG1, MRC1 (PMID 38700421)
- MSI1, PAX6 (PMID 24519525)
- RPL37, UBA52 (PMID 27329587)
- HOXA10 (PMID 32004626)
- MIR494 (PMID 35367965)
- MME (PMID 21315759)

The compound affects the splicing of mRNA:
- ABLIM1, ACP1, ADCYAP1R1, ADD1, ADGRB2, ADGRL1, AFF4, AGPAT5, AGTPBP1, AKR1C1, AKR1C2, ALCAM, AMN1, ANK2, ANK3, ANKRD12, AP2A1, AP2B1, APBA2, APLP2, APP, ARHGAP1, ARHGEF12, ARL1, ARL5A, ARMC8, ATF2, ATP2B4, ATP5F1C, ATXN2, AUTS2, B3GALNT1, BAG6, BBX, BCORL1, BLOC1S6, BTBD10, BTBD8, C12orf43, CABYR, CACHD1, CADM3, CADPS, CAMK2D, CAMK2G, CAMLG, CBLB, CCSER2, CD200, CDC16, CEP57, CHD3, CHID1, CHL1, CHMP3, CHST11, CLASP2, CLIP2, CLSTN1, CLTA, CMC2, COA8, COX20, CRACD, CRELD1, CTNND1, DAAM1, DAPK1, DENND5A, DERL1, DGUOK, DMAC2, DMD, DMTN, DNAAF9, DST, EBF3, EEF1D, EGLN1, EHBP1, ELAVL2, ELOC, EPB41, EPB41L3, EPS15L1, EXOC7, FAM131A, FAM171B, FCHSD2, FER, FGFR1OP2, FHL1, FHOD3, FLNA, FLOT2, FLVCR1, FNBP1L, FNTA, G3BP2, GMFB, GNAS, GOLGA4, GPM6B, GRIA1, GSK3B, GSTA4, HGSNAT, HIKESHI, HMGCS1, HNRNPC, HNRNPD, HNRNPM, HNRNPR, HRAS, HSPH1, IARS1, IDI1, IGF2BP2, INIP, INPP4A, ISCU, KDM1A, KHDRBS3, KIAA1191, KIDINS220, KIF21A, KIF2A, KIF5C, KMT2E, KMT5B, KYAT3, LCORL, LHPP, LIFR, LIMCH1, LRRC27, LRRFIP2, LRRN3, LSS, MACIR, MAGI1, MAP4, MAP4K4, MARCHF7, MARK3, MARK4, MAST1, MATR3, MAZ, MECP2 (PMID 28903495)
- MED10, MED31, MEGF8, METTL26, METTL5, MFF, MIR9-1HG, MLH1, MMP24, MOB4, MRPS11, MRPS18C, MSI1, MSL1, MTA1, MTDH, MTIF3, MXRA7, MYL6, NCDN, NCKAP1, NCOA1, NEDD4L, NENF, NEO1, NLGN2, NLGN3, NOVA1, NPR2, NRCAM, NREP, NRXN1, NRXN2, NRXN3, NT5C2, NTRK2, OCRL, OLA1, ORC4, OS9, OSBPL9, OXR1, PAFAH1B1, PAPOLA, PAQR3, PCM1, PDCD4, PDE9A, PI4KB, PIGX, PITHD1, PKIA, PLGRKT, PLXNB2, PNISR, POLDIP3, POSTN, PPP2R3C, PPP2R5C, PPP6C, PREPL, PRMT9, PSMA5, PSMB7, PSMD13, PTK2, PTPMT1, PTPRF, PTS, PUF60, R3HDM2, RAB1A, RAB30, RAB3GAP1, RAD23B, RALGDS, RALGPS1, RAN, RAP1B, RBM12, RBM26, RBM5, RBM6, RFX3, RLIG1, RMP64, RNF146, RNF38, RNMT, RPRD2, RPS6KA2, RPS6KL1, RSPRY1, RTN4, RUFY1, RUNX1T1, SAP30BP, SAT2, SBF1, SCG3, SDHC, SEC31A, SEMA6A, SELENOF, SEZ6L, SFXN1, SH3KBP1, SHC3, SHKBP1, SKA2, SMIM7, SMPD4, SNAP25, SNRPA1, SNW1, SPATS2L, SPTAN1, SQSTM1, SS18L1, ST8SIA2, STARD3NL, STAU2, SYNE2, TAC1, TACC2, TAF2, TAGLN3, TBC1D7, TCF12, TCP1, TERF1, TIA1, TM7SF3, TM9SF3, TMEM14A, TMEM263, TMEM9B, TMOD2, TNK2, TPD52L2, TRAK2, TRAPPC12, TRIM16, TSC2, TSG101, TSPAN5, TTL, U2AF1, UBE2B, UBE2J2 (PMID 28903495)
- UBE2K, UBE2Q2, UBE2R2, UBE2V1, UBFD1, UPF3A, UQCRB, USP10, USP12, USP32, VAV2, VCAN, VEGFA, WIPI2, WNK1, WRAP73, YBX1, ZC3H7A, ZCCHC17, ZFAND1, ZFAND3, ZFAND5, ZFAND6, ZFYVE27, ZIM2, ZMIZ1 (PMID 28903495)

The compound results in increased expression of mRNA:
- ABCC3, ACKR2, ACVR1C, ADH4, ADIRF, AKT3, AKTIP, ALKBH7, APH1A, APP, ARHGAP22, ARHGAP31, ARLN, ARNT, ATAD5, B4GALNT3, BCCIP, BLTP3B, BRD7, BSDC1, BTBD18, C12orf76, C1GALT1C1, C5, C5orf58, C8orf58, CA5BP1, CALD1, CAND1, CAPN14, CD209, CD58, CDK4, XTBD1, CEP350, CEP89, CFAP97D1, CHRM3, CLASRP, CLMN, CLN6, CMPK1, CRB3, CRHR1, CROCCP3, CSAD, CYP3A4, DAOA, DCAF8, DCHS1, DHRS4-AS1, DIP2A, DLGAP4, DNAJB9, DOCK6, DPY19L4, DUSP28, EME2, ENTPD1, ESRRA, F10, FAM209B, FASN, FBN1, FDX1, FN1, FUS, GABRA1, GDPD1, GET1, GIT2, GLTPD2, GLYCTK, GNAS, GNAT1, GOLT1B, GRIK5, GUCA1C, GYPB, H4C7, HAR1A, HAUS2, HNRNPU, HPGD, HR, HS6ST1, HTR6, IFNA21, IGIP, ISLR, ITGB1BP1, JSRP1, KCNJ6, KCNK1, KLHDC10, KRT16, LAMC3, LLGL1, LMTK3, LONRF2, LRR1, LRRC17, LRRC43, MAGIX, MAP6, MASP1, MATN4, MAX, METTL22, METTL5, MROH6, MRPS12, MSL3, MZT2B, NAA15, NBR1, NLK, NSD2, OR6A2, OTOS, PACS2, PDCD1, PDCL, PDE6B, PDE7B, PEX2, PGCKA1, PHAX, PHF5A, PIGX, PKD2L2, PLEKHA8, PNMA8A, POLR1B, POLR3B, PPM1H, PRMT2, PRMT6, PRSS3, PSG6, PTPN7, RACK1, RAPGEF1, RASEF, RAX2, RCAN1, RDH11, RGCC, RGS10, RHEB (PMID 19921347)
- RHOXF1, RMDN2, RNMT, ROBO1, RPL31, RPL35A, SATB2, SCAMP1, SCARNA2, SCML4, SCNN1D, SELENOT, SETD5, SH2D3C, SHC2, SKIC8, SLC22A11, SLC2A4RG, SLC35D2, SLC4A1AP, SMUG1, SOX13, SPACA7, SSPN, ST6GALNAC1, ST7L, STK36, TAC4, FYRD1, TCAF1, TCP10L, TCTN2, TFB2M, TIMM8B, TIPRL, TMEFF2, TMEM106A, TMTC2, TRAPPC13, TRIM11, TSHZ2, TSPAN2, TUBGCP3, UBIAD1, ULK4, USP12, USP32, VAPB, WDR27, WDR89, YRDC, ZNF177, ZNF182, ZNF233, ZNF276, ZNF280D, ZNF335, ZNF506, ZNF542P, ZNF576, ZNF786, ZSCAN30 (PMID 19921347)
- ACSM3, ALAS1, ARPC2, ASNS, BLOC1S2, CNIH1, COX7B, CREB1, DNAJB11, DNAJB4, FECH, FTH1, FTL, GCLM, GNE, HACD3, JAKMIP3, KRT10-AS1, LACTB, MAFG, MANF, NDUFA1, NPTN, NXPE3, PFN2, PGAP4, PIR, PLPP6, PLS3, SLC39A9, SLC7A11, SLCO3A1, SPATS2, TMEM184C, TMEM50A, TUSC3, TXNRD1, ZC3H7A (PMID 37386098)
- CYP1A1, HSPA5, MT2A (PMID 11032763)
- MIR106B, MIR18A, MIR34B (PMID 35367965)
- HEXIM1, NANS (PMID 33194959)
- HMOX1, NQO1 (PMID 22120038)
- IL1B, TNF (PMID 34189835)
- NOS2, PTGS2 (PMID 38700421)
- CXCL8 (PMID 24106166)
- MIR651 (PMID 26252056)
- SLCO4A1 (PMID 23362231)

The compound affects the methylation of gene:
- ABLIM3, ABR, ACACB, ACTN1, ADAMTS12, AHSG, AIRE, AK3, ANK1, ANO1, ARHGEF2, ARHGEF4, BANP, BIRC2, BMP3, C11orf86, C1orf74, CAMK2N1, CAMKK1, CANX, CARS1, CCL3, CCNA1, CCNA2, CCND2, CD164, CD4, CDH12, CDH4, CFAP299, CHEK1, CLU, CMKLR1, CMTM7, COCH, COL6A3, CPXM2, CWF19L1, CYB5R1, CYREN, D2HGDH, DCAF7, DGKZ, DKK1, DNAH9, EEPD1, EHMT2, ELN, EMILIN2, EN2, EPHX3, ERICH6, ESRRB, FAAP100, FAM174A, SACK1E, FBXO31, FGFR4, FHOD1, FOXK2, FRMD4A, FRMD4B, FUOM, GABRB1, GBGT1, GEMIN5, GFRA1, GJB3, GLRA3, GRIN1, GTPBP3, HAAO, HABP4, HAUS4, HNF1A-AS1, HOXD9, HS3ST3A1, HSD17B8, ICE1, IGF2BP2, IL4R, INSM1, IRX5, KRT28, KSR2, LINC00324, LMO3, LONP2, LY6D, MAML3, MASP2, MBL1P, MGMT, MIB2, MINDY3, MKRN1, MMP24, MYRF, NCOA4, NKX2-6, NMUR1, NSUN5, OR10A4, OR7E37P, PAPSS1, PCDHB15, PCDHB5, PGLYRP1, PHF23, PPIC, PPP1R11, PRTG, PTPRN2, RAB5C, RBFOX3, RBM47, RPS26, SAR1B, SDC3, SDR9C7, SELENON, SERPINA6, SHANK1, SLC16A9, SLC22A23, SLC2A4, SLC51B, SLC6A18, SNHG12, SNTG1, SP5, SSH1, ST6GALNAC2, ST8SIA5, STARD3, STAT1, STK38L, STX12, TBC1D16, TDRKH, TET1, TEX12, TGFBR2, TMC7, TMEM106C, TMTC4, TOMM20L, TOMM40L, TRIM58, TTC7B (PMID 31636367)
- UBAP2, UBL7, UBR4, UBTD1, UMOD, UQCRFS1, VSTM2B, WT1, YOD1, ZNF184, ZNF280B, ZNF44, ZNF579, ZSWIM2 (PMID 31636367)
- EFNA2, GRIK4, LHX3, NEUROG1, PLXNA4 (PMID 24519525)

The compound results in increased expression of protein:
- BACE1, SP1, SP3 (PMID 22272629)
- CP, HP (PMID 22923205)
- FSHB, LHB (PMID 21669282)
- GFAP, IL1B (PMID 34165617)
- PTGS2, TP53 (PMID 22610977)
- APP (PMID 21315759)
- CRP (PMID 23484121)
- CXCL8 (PMID 18464055)
- IRF8 (PMID 28973681)
- JUN (PMID 24106166)
- NOS2 (PMID 38700421)
- POU5F1 (PMID 25193092)
- PTPRC (PMID 20109038)
- TNF (PMID 21377791)
- TNFRSF1B (PMID 22142875)

The compound results in decreased expression of protein:
- DNMT1, DNMT3A, MECP2 (PMID 22272629)
- BCL2, NFKB1 (PMID 32976933)
- NES, PAX6 (PMID 37467947)
- RPL37, UBA52 (PMID 27329587)
- ALAD (PMID 19938001)
- IGF1 (PMID 23632160)
- MCU (PMID 24881885)
- MKI67 (PMID 32004626)
- MRC1 (PMID 38700421)
- NCAM1 (PMID 21182862)
- PRL (PMID 19595304)

The compound results in increased expression of:
- FGF2, FLT1, IL1B, IL6, TNF (PMID 28395533)
- MIR222 (PMID 20061215)

The compound results in decreased activity of protein:
- CA1, CA2 (PMID 18237030)
- ALAD (PMID 16140629)
- NT5C3A (PMID 16672222)
- PON1 (PMID 16882531)

The compound results in decreased methylation of gene:
- H19, IGF2, PEG3 (PMID 26115033)
- GSTM1 (PMID 31119761)

The compound results in increased phosphorylation of protein:
- MAP2K1, MAP2K2 (PMID 19133285)
- MAPK1, MAPK3 (PMID 24106166)

The compound results in increased methylation of gene:
- HYMAI, PLAGL1 (PMID 26115033)
- MEG3 (PMID 28123784)

The compound results in increased activity of protein:
- MAPK1, MAPK3 (PMID 21377791)
- TARDBP (PMID 30371865)

The compound results in decreased phosphorylation of protein:
- AKT1 (PMID 32976933)
- NFATC4 (PMID 25193092)

The compound results in increased methylation of promoter:
- ALAD (PMID 21396434)

The compound affects the expression of protein:
- APOE (PMID 20681587)

The compound results in decreased expression of protein modified form:
- APP (PMID 22313790)

The compound results in increased secretion of protein alternative form:
- APP (PMID 25673500)

The compound results in decreased secretion of protein:
- BGLAP (PMID 31756223)

The compound results in decreased expression of:
- MIR146A (PMID 20061215)

The compound affects the folding of protein:
- MME (PMID 25673500)

The compound results in decreased expression of protein alternative form:
- NCAM1 (PMID 21182862)

The compound results in increased activity of promoter:
- NFE2L2 (PMID 21643505)

The compound results in increased localization of protein:
- NFE2L2 (PMID 31756223)

The compound affects the localization of protein:
- TARDBP (PMID 30371865)

The compound binds to protein:
- TF (PMID 15703452)

The compound binds to protein modified form:
- TF (PMID 21792595)

Interactions in context:
- A2M protein binds to the compound (PMID 23896426)
- ABCB1 gene polymorphism affects the abundance of the compound (PMID 25728017)
- AGT protein binds to the compound (PMID 23896426)
- [amyloid beta-protein (1-40) co-treated with amyloid beta-protein (25-35)] promotes the reaction [[lead acetate results in increased abundance of the compound] which results in increased expression of AIFM1 protein] (PMID 35300571)
- amyloid beta-protein (1-40) promotes the reaction [[lead acetate results in increased abundance of the compound] which results in increased expression of AIFM1 protein] (PMID 35300571)
- amyloid beta-protein (25-35) promotes the reaction [[lead acetate results in increased abundance of the compound] which results in increased expression of AIFM1 protein] (PMID 35300571)
- [lead acetate results in increased abundance of the compound] which results in increased expression of AIFM1 protein (PMID 31874198, 35300571)
- PPIF protein affects the reaction [[lead acetate results in increased abundance of the compound] which results in increased expression of AIFM1 protein] (PMID 31874198)
- ALAD gene polymorphism affects the abundance of and affects the susceptibility to the compound (PMID 20510440)
- ALAD gene polymorphism affects the susceptibility to and affects the abundance of the compound (PMID 17366816)
- ALAD gene polymorphism affects the susceptibility to the compound (PMID 16487505, 20123609, 21439310)
- ALAD gene polymorphism results in increased susceptibility to the compound (PMID 22101007)
- ALAD gene SNP affects the abundance of the compound (PMID 16341691, 30025905)
- ALAD gene SNP affects the susceptibility to the compound (PMID 17823382, 21799727, 24500903)
- ALAD gene SNP affects the susceptibility to [Opium co-treated with the compound] (PMID 30081045)
- [ALAD gene SNP affects the susceptibility to [Opium co-treated with the compound]] which affects the abundance of the compound (PMID 30081045)
- ALAD gene SNP results in increased susceptibility to the compound (PMID 16341691)
- ALAD polymorphism affects the susceptibility to the compound (PMID 11049814)
- ALAD protein affects the susceptibility to the compound (PMID 22101007)
- ALAD protein results in increased susceptibility to the compound (PMID 21439310)
- Cadmium affects the reaction [[Zinc co-treated with Dithiothreitol] inhibits the reaction [the compound results in decreased activity of ALAD protein]] (PMID 21910133)
- Uric Acid affects the reaction [ALAD polymorphism affects the susceptibility to the compound] (PMID 16263504)
- [VDR gene polymorphism co-treated with ALAD gene polymorphism] affects the abundance of the compound (PMID 19515364)
- [Zinc co-treated with Dithiothreitol] inhibits the reaction [the compound results in decreased activity of ALAD protein] (PMID 21910133)
- ALB protein binds to the compound (PMID 23896426)
- ALDH2 gene SNP affects the abundance of the compound (PMID 28212632)
- Calcium affects the reaction [ALDH2 gene SNP affects the abundance of the compound] (PMID 28212632)
- [Ethanol co-treated with the compound] results in decreased expression of and results in decreased activity of ALDH2 protein (PMID 37142061)
- the compound results in decreased expression of and results in decreased activity of ALDH2 protein (PMID 37142061)
- N-(1,3-benzodioxol-5-ylmethyl)-2,6-dichlorobenzamide inhibits the reaction [[Ethanol co-treated with the compound] results in decreased expression of and results in decreased activity of ALDH2 protein] (PMID 37142061)
- N-(1,3-benzodioxol-5-ylmethyl)-2,6-dichlorobenzamide inhibits the reaction [the compound results in decreased expression of and results in decreased activity of ALDH2 protein] (PMID 37142061)
- NAD inhibits the reaction [[Ethanol co-treated with the compound] results in decreased expression of and results in decreased activity of ALDH2 protein] (PMID 37142061)
- [Cadmium co-treated with the compound] results in increased expression of ALPI protein (PMID 23806787)
- ANXA2 protein binds to the compound (PMID 23896426)

Compound: Lead (MeSH D007854)
